UDP-alpha-D-glucose(2-) (Homo sapiens): relations recorded in HumanCyc
Pathway Commons derived these pairs by rule from the database's reactions. Any PMIDs belong to those reactions, and may not test the pair.

UDP-alpha-D-glucose(2-) is used to produce dolichyl beta-D-glucosyl phosphate(1-).
UDP-alpha-D-glucose(2-) reacts with dolichyl phosphate.